Organism: Bartonella tribocorum (strain DSM 28219 / CCUG 45778 / CIP 105476 / IBS 506)

Sub-pathway: (R)-lactate from methylglyoxal
Step 2 of 2: Hydroxyacylglutathione hydrolase, gene gloB (BT_2686), UniProt A9IZW8, EC 3.1.2.6
  an S-(2-hydroxyacyl)glutathione + H2O = a 2-hydroxy carboxylate + glutathione + H(+) [RHEA:21864]
  Cofactors: Zn(2+)
  Evidence for the pathway: by sequence model

Pathway: methylglyoxal degradation (secondary metabolite metabolism) in Bartonella tribocorum (strain DSM 28219 / CCUG 45778 / CIP 105476 / IBS 506).
